CEPT1 (Homo sapiens): relations recorded in Recon X
Pathway Commons derived these pairs by rule from the database's reactions. Any PMIDs belong to those reactions, and may not test the pair.

CEPT1 catalyses a step that follows the step catalysed by CMPK1 [PMID 10191259, 10462544, 11912132, 12221122]; DGKA; DGKB; DGKD; DGKG; DGKH; DGKI; DGKQ; DGKZ; LPL [PMID 1969408, 10191259]; MOGAT1; MOGAT2; PCYT1A [PMID 226153, 7918629, 8244986, 9593753, 10191259, 10893425 and 2 more]; PCYT1B [PMID 226153, 8244986, 9593753, 10191259, 10893425, 12216837 and 1 more]; PCYT2 [PMID 226153, 9083101, 10191259, 10893425, 12216837, 12221122 and 2 more]; PLCB3 [PMID 1644792, 2167438, 7607669, 7612006, 7633416, 7789993 and 17 more]; PLCB4 [PMID 1644792, 2167438, 7607669, 7612006, 7633416, 7789993 and 17 more]; PLCD1 [PMID 1644792, 2167438, 7607669, 7612006, 7633416, 7789993 and 18 more]; PLCD3 [PMID 1644792, 2167438, 7607669, 7612006, 7633416, 7789993 and 17 more]; PLCD4 [PMID 1644792, 2167438, 7607669, 7612006, 7633416, 7789993 and 22 more]; PLCE1 [PMID 1644792, 2167438, 7607669, 7612006, 7633416, 7789993 and 17 more]; PLCG1 [PMID 1644792, 2167438, 7607669, 7612006, 7633416, 7789993 and 17 more]; PLCG2 [PMID 1644792, 2167438, 7607669, 7612006, 7633416, 7789993 and 19 more]; PLCH1 [PMID 1644792, 2167438, 7607669, 7612006, 7633416, 7789993 and 17 more]; PLCH2 [PMID 1644792, 2167438, 7607669, 7612006, 7633416, 7789993 and 17 more].
CEPT1 catalyses a step that follows the step catalysed by PLCL1 [PMID 1644792, 2167438, 7607669, 7612006, 7633416, 7789993 and 16 more]; PLCXD2 [PMID 1644792, 2167438, 7607669, 7612006, 7633416, 7789993 and 16 more]; PLCZ1 [PMID 1644792, 2167438, 7607669, 7612006, 7633416, 7789993 and 17 more]; PLPP1 [PMID 10191259]; PLPP2 [PMID 10191259]; PLPP3 [PMID 10191259]; SGMS1 [PMID 10191259, 14685263, 17449912].
CEPT1 catalyses a step that precedes the step catalysed by ABCB4 [PMID 7912658, 10191259, 11826283]; AK5 [PMID 10215863]; ATP10A [PMID 10198212, 10856717, 11353404]; ATP8A1 [PMID 10198212, 10856717, 11353404]; CDIPT [PMID 2425833]; CMPK1 [PMID 226153, 8244986, 10191259, 10462544, 11912132, 12221122]; HMGCR [PMID 9923963, 11306702]; LRAT [PMID 1503811, 9920938, 10191259, 14596594, 15474300]; NT5C3A [PMID 11795870]; PIGF [PMID 8463218, 10191259, 10781593, 10893425, 12216837, 12221122 and 3 more]; PIGG [PMID 10191259, 12221122, 15208306, 15632136]; PIGN [PMID 10069808, 10191259, 10574991, 10893425, 11159918, 12216837 and 2 more]; PIGO [PMID 8463218, 10191259, 10781593, 10893425, 12216837, 12221122 and 3 more]; PLA2G2A [PMID 1904318, 2925608, 2925633, 8083230, 9272153, 9417066 and 19 more]; PLD2 [PMID 8530346, 9140189, 9395408, 9582313, 9761774, 10191259 and 3 more]; PTDSS1 [PMID 9642289, 10191259, 10893425, 12216837, 12221122, 19014349]; PTDSS2 [PMID 9642289, 10191259, 10893425, 12216837, 12221122, 17132865 and 1 more]; SGMS1 [PMID 10191259, 14685263, 17449912]; SLC35A1 [PMID 9010752, 9644260, 12759756].
CEPT1 controls consumption of 1,2-diacyl-sn-glycerol [PMID 10191259, 10893425, 12216837, 12221122, 17132865]; CDP-choline [PMID 10191259, 10893425, 12216837, 12221122]; CDP-ethanolamine(1-) [PMID 226153, 10191259, 10893425, 12216837, 12221122, 17132865]; cytidine 5'-monophosphate(2-) [PMID 10191259, 12221122]; diglyceride; phosphatidylethanolamine [PMID 10191259, 12221122].
CEPT1 controls production of 1,2-diacyl-sn-glycero-3-phosphocholine(1+) [PMID 10191259]; 1,2-diacyl-sn-glycerol [PMID 10191259, 12221122]; CDP-ethanolamine(1-) [PMID 10191259, 12221122]; cytidine 5'-monophosphate(2-) [PMID 226153, 8244986, 10191259, 10893425, 12216837, 12221122 and 1 more]; phosphatidylethanolamine [PMID 10191259, 12221122].